Regulon: CadR-PbrR regulon
Species: Ralstonia solanacearum GMI1000
Database: RegPrecise 3
Biological process: Lead resistance; Cadmium resistance
Effector: Lead ion, (Pb2+); Cadmium, ion (Cd2+)
Regulator family: MerR
Regulator locus tag: RS05447
Regulog: CadR-PbrR - Ralstonia
Regulator type: Transcription factor
Regulation mode: activator
Size: 1 genes in 1 operons
Method: comparative genomics reconstruction; positions are relative to the first gene's start codon

Regulated operons:
Operon cadA
  Site: ACCCTGGAGTTCCTTCAGGGT at -57 (score 5.6)
  cadA (RS05448): Lead, cadmium, zinc and mercury transporting ATPase (EC 3.6.3.3)
